KMT5C (Homo sapiens): relations recorded in Comparative Toxicogenomics Database
Pathway Commons computed the links between genes from records about chemicals. Many just mean that two genes share a chemical or a treatment in the cited papers.

KMT5C is affected by 17beta-estradiol [PMID 22574217, 31614463, 35192832]; CGP 52608 [PMID 28238834]; aristolochic acid A [PMID 33212167]; cisplatin [PMID 27594783]; ozone [PMID 35430440]; paracetamol [PMID 22230336]; sulforaphane [PMID 31838189]; sunitinib [PMID 31533062]; urethane [PMID 28818685]; valproic acid [PMID 29154799].
KMT5C is in a complex with RORA.